Globoside GalGb4Cer

SwissLipids class SLM:000758298.
Synonyms: beta-D-Gal-(1->3)- beta-D-GalNAc-(1->3)-alpha-D-Gal-(1->4)-beta-D-Gal-(1->4)-   beta-D-Glc-(1<->1')-Cer
Parent class: Globoside
Formula: C36H60N2O28R2
SMILES: [C@H]([C@@H](*)O)(NC(=O)*)CO[C@@H]1O[C@@H]([C@@H](O[C@@H]2O[C@@H]([C@H](O[C@@H]3[C@@H]([C@@H](O[C@H]4[C@@H]([C@H]([C@@H](O)[C@H](O4)CO)O[C@@H]5O[C@@H]([C@H](O)[C@@H]([C@H]5O)O)CO)NC(C)=O)[C@H]([C@H](O3)CO)O)O)[C@@H]([C@H]2O)O)CO)[C@@H]([C@H]1O)O)CO
ChEBI: CHEBI:140691
Subclasses: Globoside GalGb4Cer (d18:1(4E)); Globoside GalGb4Cer (d18:0); Globoside GalGb4Cer (t18:0)

CMP-N-acetyl-β-neuraminate + globoside GalGb4Cer => CMP + globoside MSGG + H+ (RHEA:65373), catalysed by ST3GAL2 (Homo sapiens)
Proteins acting on it or on its members in Homo sapiens (Human): ST3GAL2 (CMP-N-acetylneuraminate-beta-galactosamide-alpha-2,3-sialyltransferase 2)